Outline of tlr signalling pathway
Toll-Like Receptors: A Key Marker for Periodontal Disease and Preterm Birth – A Contemporary Review. Prathahini Parthiban, et al. J Clin Diagn Res. 2015 Sep;9(9):ZE14-ZE17. PMC4606361, F5

Possible Homo sapiens genes, matched automatically to the figure's text: TLR5, TLR8, MYD88, NFKB1, TLR4, TLR10, IRF3, IFNA1, TLR3, TLR7, TRIM63, TLR9, TLR6, TLR2, TLR1
